Reaction: Lysophosphatidic acid(plasmodium,C20:4) (MNXM1092560) + (5Z,8Z,11Z,14Z)-eicosatetraenoyl-CoA (MNXM1104493) = Phosphatidic acid(plasmodium,C20:4,C20:4) (MNXM1093607) + CoA (MNXM727276)
Not balanced or not checked.
Compounds:
- Lysophosphatidic acid(plasmodium,C20:4) (MNXM1092560; biggM:alpa_pf_20_4)
- (5Z,8Z,11Z,14Z)-eicosatetraenoyl-CoA (MNXM1104493; chebi:57368), C41H62N7O17P3S, charge -4, SMILES CCCCC/C=C\C/C=C\C/C=C\C/C=C\CCCC(=O)SCCNC(=O)CCNC(=O)[C@H](O)C(C)(C)COP(=O)([O-])OP(=O)([O-])OC[C@H]1O[C@@H](N2C=NC3=C2N=CN=C3N)[C@H](O)[C@@H]1OP(=O)([O-])[O-]
- Phosphatidic acid(plasmodium,C20:4,C20:4) (MNXM1093607; biggM:pa_pf_20_4_20_4)
- CoA (MNXM727276; chebi:57287), C21H32N7O16P3S, charge -4, SMILES CC(C)(COP(=O)([O-])OP(=O)([O-])OC[C@H]1O[C@@H](N2C=NC3=C2N=CN=C3N)[C@H](O)[C@@H]1OP(=O)([O-])[O-])[C@@H](O)C(=O)NCCC(=O)NCCS

The same reaction in each source database:
- BiGG: Coenzyme A + Phosphatidic acid(plasmodium,C20:4,C20:4) = C20:4-CoA + Lysophosphatidic acid(plasmodium,C20:4)

Names: 1-acylglycerol-3-phosphateO-acyltransferase 1(C20:4,C20:4)

Source identifiers: BiGG AGPAT1_20_4_20_5
MetaNetX MNXR154448
